CARD11 (caspase recruitment domain family, member 11)
Signalling relations curated in SPIKE. Organism: Homo sapiens.

- Member of: CBM (complex)
- Upstream: CSNK1A1 inhibits (-) CARD11 by phosphorylation [Bidere 2009, PMID 19118383]
- Upstream: PRKCQ activates (+) CARD11 by phosphorylation [Bidere 2009, PMID 19118383] [Matsumoto 2005, PMID 16356856] [Sommer 2005, PMID 16356855]
- Upstream: PRKCB activates (+) CARD11 by phosphorylation [Sommer 2005, PMID 16356855]
- Upstream: MAP4K1 activates (+) CARD11 by phosphorylation [Brenner 2009, PMID 19706536]
- Interacts with: MALT1 (IP) [PMID 17948050, 19118383]; MAP4K1 [PMID 19706536]; IKBKG (IP) [PMID 17363905, 19118383]; PRKCB [PMID 16356855]; BCL10 [PMID 15699074, 19118383]; CSNK1A1 (IP) [PMID 19118383]; MAP3K7 [PMID 16301747]